NNN-Trimethyl-Ornithine-Lipid (cpd37113) in ModelSEED biochemistry

formula C14H24N2O5R2, charge 0; SMILES *CC(=O)O[C@H](C*)CC(=O)N[C@@H](CCC[N+](C)(C)C)C(=O)[O-]

Synonyms: an N,N,N-trimethylornithine lipid

MetaCyc NNN-Trimethyl-Ornithine-Lipid

Formed in:
- 3 S-Adenosyl-L-methionine + ORNITHINE-LIPIDS <=> 3 S-Adenosyl-homocysteine + 3 H+ + NNN-Trimethyl-Ornithine-Lipid (rxn42330, EC 2.1.1.344)
- S-Adenosyl-L-methionine + NN-Dimethyl-Ornithine-Lipid <=> S-Adenosyl-homocysteine + H+ + NNN-Trimethyl-Ornithine-Lipid (rxn48552)